Derazantinib hydrochloride (USAN)
KEGG drug D11461
Also called: Derazantinib dihydrochlororide

Properties:
* Formula: C29H29FN4O. 2HCl
* Exact mass: 540.1859
* Mol weight: 541.48

Efficacy:
* Antineoplastic, Receptor tyrosine kinase inhibitor

Pathways of the targets:
* PI3K-Akt signaling pathway (hsa04151)
* Pathways in cancer (hsa05200)

Class:
* Antineoplastic
* DG01918  Tyrosine kinase inhibitor
* DG01917  Receptor tyrosine kinase inhibitor

Classification:
* Drug groups > Antineoplastic > DG01918  Tyrosine kinase inhibitor > DG01917  Receptor tyrosine kinase inhibitor
* Target-based classification of drugs > Protein kinases > Receptor tyrosine kinases (RTK) > FGFR family > FGFR

Comment:
* Treatment of cancer

Cross-references:
* CAS: 1821329-75-2
